Organism: Pseudomonas aeruginosa (strain UCBPP-PA14)

Sub-pathway: UDP-4-deoxy-4-formamido-beta-L-arabinose from UDP-alpha-D-glucuronate
Step 1 of 3: Bifunctional polymyxin resistance protein ArnA, gene arnA (PA14_18350), UniProt Q02R25, EC 2.1.2.13, 1.1.1.305
  UDP-alpha-D-glucuronate + NAD(+) = UDP-beta-L-threo-pentopyranos-4-ulose + CO2 + NADH [RHEA:24702]
  UDP-4-amino-4-deoxy-beta-L-arabinose + (6R)-10-formyltetrahydrofolate = UDP-4-deoxy-4-formamido-beta-L-arabinose + (6S)-5,6,7,8-tetrahydrofolate + H(+) [RHEA:24706]
  Evidence for the pathway: by sequence model
Step 2 of 3: UDP-4-amino-4-deoxy-L-arabinose--oxoglutarate aminotransferase, gene arnB (PA14_18370), UniProt Q02R23, EC 2.6.1.87
  UDP-4-amino-4-deoxy-beta-L-arabinose + 2-oxoglutarate = UDP-beta-L-threo-pentopyranos-4-ulose + L-glutamate [RHEA:24710]
  Cofactors: pyridoxal 5'-phosphate
  Evidence for the pathway: by sequence model
Step 3 of 3: Bifunctional polymyxin resistance protein ArnA, gene arnA (PA14_18350), UniProt Q02R25, EC 2.1.2.13, 1.1.1.305
  UDP-alpha-D-glucuronate + NAD(+) = UDP-beta-L-threo-pentopyranos-4-ulose + CO2 + NADH [RHEA:24702]
  UDP-4-amino-4-deoxy-beta-L-arabinose + (6R)-10-formyltetrahydrofolate = UDP-4-deoxy-4-formamido-beta-L-arabinose + (6S)-5,6,7,8-tetrahydrofolate + H(+) [RHEA:24706]
  Evidence for the pathway: by sequence model

Pathway: UDP-4-deoxy-4-formamido-beta-L-arabinose biosynthesis (nucleotide-sugar biosynthesis) in Pseudomonas aeruginosa (strain UCBPP-PA14).
